The pathway of membrane lipid biosynthesis in peanut
Research Progress in Membrane Lipid Metabolism and Molecular Mechanism in Peanut Cold Tolerance. He Zhang, et al. Front Plant Sci. 2019;10:838. PMC6610330, FIGURE 3

The pathway of membrane lipid biosynthesis in peanut. According to the substrate, the synthesis of triacylglycerol is divided into non-acyl-CoA dependent pathway and acyl-CoA dependent pathway. In the former, acyl groups transfer from phospholipid to diacylglycerol (DAG) to form triacylglycerol, and this step is catalyzed by phospholipid:diacylglycerol acyltransferase (PDAT). In the latter, glycerol-3-phosphate (G3P) is catalyzed by glycerol-3-phosphate acyltransferase (GPAT), lysophosphatidic acid acyltransferase (LPAAT) and diacylglycerol acyltransferase (DGAT) in turn and added the aliphatic group. The red characters in figure indicate the key genes in the lipid synthesis that have been identified and proved to play a vital role in peanut abiotic stress.

Text mining of the figure suggests these Homo sapiens genes: PC, NDUFAB1
